Level of organisation: Organ
Organ: brain
Upstream events: N/A, Neurodegeneration; Neuroinflammation
Taxa (evidence): human (high)
Life stages: Adults (high)
Sex: Mixed (high)

Name: Encephalitis
Key event 1841, AOP-Wiki

Part of:
- Binding of Sars-CoV-2 spike protein to ACE 2 receptors expressed on brain cells (neuronal and non-neuronal) leads to neuroinflammation resulting in encephalitis (AOP 374, as adverse outcome)
- Neuron defect induced early behavioral change (AOP 471, as adverse outcome)

How it works:
Encephalitis by definition is an inflammation of the brain tissue, most commonly caused by viral infections, and in some rare cases it can be caused by bacteria or even fungi. There are two main types of encephalitis: primary and secondary, with primary occurring when a virus directly infects the brain and the spinal cord. On the other hand, secondary encephalitis as a consequence of an infection occurring elsewhere in the body that then spread to the brain (Johnson, 2018).
Several causes may cause encephalitis, but the most common is a viral infection, and can be characterized by mild or severe flu-like symptoms, possibly causing confused thinking, seizures, or problems with movement or with senses, such as sight or hearing. In some cases, encephalitis can be life-threatening, and for this reason timely diagnosis and treatment are essential (Mayo, 2021).
Viral encephalitis refers to inflammatory lesions in the brain parenchyma caused by pathogens, including neuronal damage and nerve tissue lesions. It is characterized by acute onset, and common symptoms include headache, fever (mainly high fever), vomiting, convulsions, and consciousness disorders (Ellul and Solomon, 2018).
Encephalitis in the context of COVID19
Among various neurological adverse outcomes, SARS-CoV and SARS-CoV-2 can cause encephalitis (Moriguchi T et al. 2020; Efe et al. 2020; Najjar et al. 2020; Wu and Tang 2020; Bohmwald K, et al. 2020; Tsai LK et al. 2005; Xiang P. et al., 2020; Pilotto A et al. 2019; Ye M., et al. 2020; Das G, et al. 2020). Indeed, meningitis/meningoencephalitis has been observed in COVID19 patients (Iaconetta G et al. 2020). For instance, Moriguchi et al. have described SARS-CoV-2 encephalitis in a 24-year old man, 10 days after developing COVID19 symptoms, characterized by headache, fatigue, fever, and consciousness disturbance, and with MRI showing hyperintense signal changes in the hippocampus with slight hippocampal atrophy (Moriguchi T et al. 2020).
Early diagnosis of viral encephalitis is critical. In the ongoing pneumonia epidemic, the treatment team of Beijing Ditan Hospital confirmed the presence of SARS-CoV-2 in the cerebrospinal (CSF) fluid of patients with COVID-19 by genome sequencing, thereby clinically verifying viral encephalitis (Xiang et al., 2020). This provided a solid basis for CoV causing encephalitis.
CSF of COVID19 patients with encephalitis/meningoencephalitis often shows pleocytosis and elevated total protein and NfL levels (Espíndola et al. 2020) (Koralnik et al. 2020).
In SARS-CoV-2 infected patients with neurological manifestations, CSF pleocytosis is associated with para- or post-infectious encephalitis and polyradiculitis. Anti-GD1b and anti-Caspr2 autoantibodies can be identified in certain cases, raising the question of SARS-CoV-2-induced secondary autoimmunity (Guilmot et al., 2020).
Intracranial inoculation of murine coronavirus (mouse hepatic virus, MHV), induces optic neuritis and focal encephalitis leading to chronic demyelination in mice (Shindler KS, et al. 2008).
SARS-CoV responsible for the 2002–2004 outbreak was reported to induce encephalitis, along with polyneuropathy and ischemic stroke (Tsai et al. 2005).
Autopsy results of patients with SARS showed ischemic neuronal damage and demyelination. Viral RNA was detected in brain tissue, particularly accumulating in and around the hippocampus (Gu J, et al. 2005).

How it is measured or detected:
Encephalitis may be detected through the following diagnostic tests (https://www.columbianeurology.org/neurology/staywell/encephalitis):
- Magnetic resonance imaging (MRI)
- Computed tomography scan (CT or CAT scan)
- Blood tests
- Urine and stool tests
- Electroencephalogram (EEG)
- Spinal tap (lumbar puncture)
- Brain biopsy
- Intracranial pressure monitoring (ICP), measuring the pressure inside the skull. If there is a severe brain injury, head surgery, brain infection, or other problems, the brain may swell.

References:
Bohmwald K, et al. Neurologic Alterations Due to Respiratory Virus Infections. Front Cell Neurosci. 2018 Oct 26;12:386.
Das G, et al. Neurological Insights of COVID-19 Pandemic. ACS Chem Neurosci. 2020 May 6; 11(9):1206-1209.
Efe et al. COVID-19-Associated Encephalitis Mimicking Glial Tumor. World Neurosurg. 2020 Aug; 140: 46–48.
Ellul M., Solomon T. Acute encephalitis - diagnosis and management. Clin. Med. (Lond) 2018;18(2):155–159.
Encephalitis, available at: https://www.columbianeurology.org/neurology/staywell/encephalitis
Espíndola OM et al. Patients with COVID-19 and neurological manifestations show undetectable SARS-CoV-2 RNA levels in the cerebrospinal fluid. Int J Infect Dis. 2020 Jul;96:567-569.
Gu J, et al. Multiple organ infection and the pathogenesis of SARS. J Exp Med. 2005;202:415–424.
Guilmot A, et al. Immune-mediated neurological syndromes in SARS-CoV-2-infected patients. J Neurol. 2020 Jul 30;1-7.
Iaconetta G et al. Meningoencephalitis Associated with SARS-Coronavirus-2. Transl Med UniSa. 2020 Dec 31;23:42-47.
Johnson S. What is encephalitis? Healthline, 2018 available at https://www.healthline.com/health/encephalitis
Koralnik et al. COVID-19: A Global Threat to the Nervous System. Ann Neurol. 2020 Jul;88(1):1-11.
Mayo Clinic, Encephalitis. 2021, available at https://www.mayoclinic.org/diseases-conditions/encephalitis/symptoms-causes/syc-20356136
Moriguchi T et al. A first case of meningitis/encephalitis associated with SARS-Coronavirus-2. Int J Infect Dis. 2020;94:55–58.
Najjar et al. Central nervous system complications associated with SARS-CoV-2 infection: integrative concepts of pathophysiology and case reports. J Neuroinflammation. 2020 Aug 6;17(1):231.
Pilotto A et al. Steroid-Responsive Encephalitis in Coronavirus Disease 2019. Ann Neurol. 2020 Aug;88(2):423-427.
Shindler KS, et al. Experimental optic neuritis induced by a demyelinating strain of mouse hepatitis virus. J Virol. 2008 Sep; 82(17):8882-6.
Tsai L.-K., et al. Neurological manifestations in severe acute respiratory syndrome. Acta Neurol Taiwanica. 2005;14:113–119
Wu J. and Tang Y. Revisiting the Immune Balance Theory: A Neurological Insight Into the Epidemic of COVID-19 and Its Alike. Front Neurol. 2020 Oct 15;11:566680.
Xiang P., et al. First case of 2019 novel coronavirus disease with Encephalitis. ChinaXiv. 2020;T202003:00015.
Ye M., et al. Encephalitis as a clinical manifestation of COVID-19. Brain, Behavior, and Immunity. 2020 S0889159120304657.